# SAM_alpha regulon

Organism: Jannaschia sp. CCS1
Source: RegPrecise 3
Regulator type: RNA regulatory element
Size: 1 genes in 1 operons
Method: comparative genomics reconstruction; positions are relative to the first gene's start codon

Regulated operons:
- metY. Element: CCAAGGGCCGTGGCG... at -148 (score 62.2). Genes: metY (Jann_1854): O-succinylhomoserine sulfhydrylase (EC 2.5.1.48) / O-acetylhomoserine sulfhydrylase (EC 2.5.1.49).

Biological process: Methionine biosynthesis
Effector: S-adenosylmethionine
Regulator family: RF00521
Regulog: SAM_alpha - Rhodobacterales
